Regulon: Trp_leader regulon
Species: Shewanella halifaxensis HAW-EB4
Database: RegPrecise 3
Biological process: Tryptophan biosynthesis
Regulator family: RF00513
Regulog: Trp_leader - Shewanellaceae
Regulator type: RNA regulatory element
Size: 6 genes in 1 operons
Method: comparative genomics reconstruction; positions are relative to the first gene's start codon

Regulated operons:
Operon trpE-trpG-trpD-trpC-trpB-trpA
  Element: CATCAATTGGTGGTG... at -221 (score 40.5)
  trpE (Shal_1658): Anthranilate synthase, aminase component (EC 4.1.3.27) # TrpAa
  trpG (Shal_1657): Anthranilate synthase, amidotransferase component (EC 4.1.3.27) # TrpAb
  trpD (Shal_1656): Anthranilate phosphoribosyltransferase (EC 2.4.2.18)
  trpC (Shal_1655): Indole-3-glycerol phosphate synthase (EC 4.1.1.48) / Phosphoribosylanthranilate isomerase (EC 5.3.1.24)
  trpB (Shal_1654): Tryptophan synthase beta chain (EC 4.2.1.20)
  trpA (Shal_1653): Tryptophan synthase alpha chain (EC 4.2.1.20)
